Automatic matches of the figure's words to Homo sapiens gene names (unchecked): PIK3CG, PDC, FBP1, ACE, F10, MPO, PRSS1, STS, TNF, IGFBP3, AURKA, ALB, TERT, ACLY, CCR1, F2R, CYP17A1, MAPT, MELK, NR1H2, PGR, CDK1, MMP1, TOP2A, TYMS, ABCB1, PIK3CA, CDK2, CA9, IL18, AR, CTNNB1, KIT, SHE, TEK, INSR, RELA, HSP90AA1, PTPN11, MMP3, MMP9, BCL2, KDR, ESR2, PTGS2, MMP2

Caption: C. fistula’s compound–target–signaling pathway network to EOC. Candidate active phytochemicals shown as ellipses, potential targets represented as diamonds, and pathways represented as hexagons.
Paper: Molecular Mechanisms of Cassia fistula against Epithelial Ovarian Cancer Using Network Pharmacology and Molecular Docking Approaches. Aqsa Kanwal, et al. Pharmaceutics. 2022 Sep;14(9):1970. PMC9500712, F8
Pathway figure: Molecular Mechanisms of Cassia fistula against Epithelial Ovarian Cancer Using Network Pharmacology and Molecular Docking Approaches
